DTMP biosynthesis via salvage pathway in Mesorhizobium japonicum (strain LMG 29417 / CECT 9101 / MAFF 303099) (Mesorhizobium loti (strain MAFF 303099))

Class: Pyrimidine metabolism

Sub-pathway: dTMP from thymine
Step 1 of 2: Thymidine phosphorylase, gene deoA (mlr3160), UniProt Q98GV5, EC 2.4.2.4
  thymidine + phosphate = 2-deoxy-alpha-D-ribose 1-phosphate + thymine [RHEA:16037]
  Function: The enzymes which catalyze the reversible phosphorolysis of pyrimidine nucleosides are involved in the degradation of these compounds and in their utilization as carbon and energy sources, or in the rescue of pyrimidine bases for nucleotide synthesis.
  Evidence for the pathway: by sequence model
